# FOXQ1
Organism: Homo sapiens
Identifier: Q9C009
Protein name: Forkhead box protein Q1

Regulation collected from pathway and interaction resources:
hsa-miR-422a targets the mRNA of FOXQ1 [miRTarBase; PMID 25251503, 32061262]
hsa-miR-506 targets the mRNA of FOXQ1 [miRTarBase; PMID 25856555, 26935526]
hsa-miR-106a targets the mRNA of FOXQ1 [miRTarBase; PMID 31897182]
hsa-miR-106a-3p targets the mRNA of FOXQ1 [miRTarBase; PMID 31897182]
hsa-miR-1271-5p targets the mRNA of FOXQ1 [miRTarBase; PMID 26159618]
hsa-miR-378a-3p targets the mRNA of FOXQ1 [miRTarBase; PMID 36457036]
hsa-miR-937-3p targets the mRNA of FOXQ1 [miRTarBase; PMID 31417280]

Intercellular roles and location: intracellular